CBX6: innate immunity interactions
Curated in InnateDB. Organism: Homo sapiens.

RNF2 interacts with CBX6 (physical association). affinity chromatography technology, PMID 22325352; affinity chromatography technology, PMID 21282530; anti bait coimmunoprecipitation, epithelial cell, prostate gland, PMID 24457600; affinity chromatography technology, PMID 24457600